MNXR121647: RXN-2947.c

Reaction: diphosphate + Indole-3-acetyl-L-glutamic acid + AMP = H(+) + (indol-3-yl)acetate + ATP + L-glutamate
Mass and charge balanced.
Compounds:
- diphosphate (MNXM11; chebi:33019), HO7P2, charge -3, SMILES [H]OP(=O)([O-])OP(=O)([O-])[O-]
- Indole-3-acetyl-L-glutamic acid (MNXM1371029; chebi:190884), C15H16N2O5, charge 0, SMILES O=C(O)CC[C@H](NC(=O)CC1=CNC2=C1C=CC=C2)C(=O)O
- AMP (MNXM728294; chebi:456215), C10H12N5O7P, charge -2, SMILES NC1=NC=NC2=C1N=CN2[C@@H]1O[C@H](COP(=O)([O-])[O-])[C@@H](O)[C@H]1O
- H(+) (MNXM1; mnx:PROTON), H, charge 1, SMILES [H+]
- (indol-3-yl)acetate (MNXM383; chebi:30854), C10H8NO2, charge -1, SMILES O=C([O-])CC1=CNC2=C1C=CC=C2
- ATP (MNXM3; chebi:30616), C10H12N5O13P3, charge -4, SMILES NC1=NC=NC2=C1N=CN2[C@@H]1O[C@H](COP(=O)([O-])OP(=O)([O-])OP(=O)([O-])[O-])[C@@H](O)[C@H]1O
- L-glutamate (MNXM741173; chebi:29985), C5H8NO4, charge -1, SMILES [NH3+][C@@H](CCC(=O)[O-])C(=O)[O-]
EC numbers: 6.3; 6.3.-.-

The same reaction in each source database:
- MetaCyc RXN-2947: (indol-3-yl)acetate + L-glutamate + ATP => H+ + (indol-3-yl)acetyl-L-glutamate + AMP + diphosphate
- ModelSEED rxn23823 (RXN-2947.c): ATP + L-Glutamate + Indoleacetate = PPi + AMP + 2 H+ + IAA-Glu
